AFF3: pathway-derived functional interactions
Reactome functional interaction network. Organism: Homo sapiens.

- AFF3 is acted on by [expression control] BATF, SPI1.